# Pyridoxamine phosphate oxidase (Pyridoxamine 5'-phosphate oxidase, pnpo, UniProt F1QQQ6)

Organism: not recorded

## Reactions catalysed
Pyridoxine 5'-phosphate + Oxygen => Hydrogen peroxide + Pyridoxal 5'-phosphate
Pyridoxamine + Water + Oxygen <=> Pyridoxal + Ammonia + Hydrogen peroxide
Pyridoxine + Oxygen <=> Pyridoxal + Hydrogen peroxide
Pyridoxamine 5'-phosphate + Water + Oxygen => Pyridoxal 5'-phosphate + Ammonia + Hydrogen peroxide